Hydrogen sulfide biosynthesis in Brucella melitensis biotype 1 (strain ATCC 23456 / CCUG 17765 / NCTC 10094 / 16M)

Class: Sulfur metabolism

Sub-pathway: sulfite from sulfate
Step 1 of 3: Sulfate adenylyltransferase subunit 2, gene cysD (BMEI1755), UniProt Q8YEX2, EC 2.7.7.4
  sulfate + ATP + H(+) = adenosine 5'-phosphosulfate + diphosphate [RHEA:18133]
  Evidence for the pathway: by sequence model
